The pivotal role of CTRP9 in reendothelialization of EPCs and the protective mechanisms of AMPK‐mediated Akt/eNOS signaling involved in adipoR1 and N‐cadherin receptor
C1q/Tumor Necrosis Factor–Related Protein‐9 Is a Novel Vasculoprotective Cytokine That Restores High Glucose‐Suppressed Endothelial Progenitor Cell Functions by Activating the Endothelial Nitric Oxide Synthase. Qingsong Hu, et al. J Am Heart Assoc. 2024 Feb 20;13(4):e030054. PMC11010095, F8

Chronic exposure to HG impairs the reendothelialization capacity of EPCs. Treatment with gCTRP9 restores EPC functions and reendothelialization capacity under the HG environment through adipoR1 (not adipoR2) and N‐cadherin–mediated AMPK/Akt/eNOS pathway. adipoR1 indicates adiponectin receptor 1; adipoR2, adiponectin receptor 2; Akt, protein kinase B; AMPK, AMP‐activated protein kinase; EC, endothelial cell; eNOS, endothelial nitric oxide synthase; EPC, endothelial progenitor cell; gCTRP9, globular C1q/tumor necrosis factor–related protein‐9; HG, high‐glucose; and VSMC, vascular smooth muscle cell.

Candidate Homo sapiens genes, from OCR of the figure and alias matching: ADIPOR1, CDH2, ADIPOR2
